Chorismate biosynthesis in Synechococcus sp. (strain ATCC 27144 / PCC 6301 / SAUG 1402/1) (Anacystis nidulans)

Class: Metabolic intermediate biosynthesis

Sub-pathway: chorismate from D-erythrose 4-phosphate and phosphoenolpyruvate
Step 2 of 7: 3-dehydroquinate synthase, gene aroB (syc0996_d), UniProt Q5N3D4, EC 4.2.3.4
  7-phospho-2-dehydro-3-deoxy-D-arabino-heptonate = 3-dehydroquinate + phosphate [RHEA:21968]
  Cofactors: Co(2+), Zn(2+), NAD(+)
  Location: Cytoplasm
  Function: Catalyzes the conversion of 3-deoxy-D-arabino-heptulosonate 7-phosphate (DAHP) to dehydroquinate (DHQ).
  Evidence for the pathway: by sequence model
Step 5 of 7: Shikimate kinase, gene aroK (syc0646_d), UniProt Q5N4D3, EC 2.7.1.71
  shikimate + ATP = 3-phosphoshikimate + ADP + H(+) [RHEA:13121]
  Cofactors: Mg(2+)
  Location: Cytoplasm
  Function: Catalyzes the specific phosphorylation of the 3-hydroxyl group of shikimic acid using ATP as a cosubstrate.
  Evidence for the pathway: by sequence model
Step 6 of 7: 3-phosphoshikimate 1-carboxyvinyltransferase, gene aroA (syc1281_d), UniProt Q5N2J9, EC 2.5.1.19
  3-phosphoshikimate + phosphoenolpyruvate => 5-O-(1-carboxyvinyl)-3-phosphoshikimate + phosphate [RHEA:21256]
  Location: Cytoplasm
  Evidence for the pathway: by sequence model
Step 7 of 7: Chorismate synthase, gene aroC (syc1300_c), UniProt Q5N2I0, EC 4.2.3.5
  5-O-(1-carboxyvinyl)-3-phosphoshikimate = chorismate + phosphate [RHEA:21020]
  Cofactors: FMNH2
  Function: Catalyzes the anti-1,4-elimination of the C-3 phosphate and the C-6 proR hydrogen from 5-enolpyruvylshikimate-3-phosphate (EPSP) to yield chorismate, which is the branch point compound that serves as the starting substrate for the three terminal pathways of aromatic amino acid biosynthesis. This reaction introduces a second double bond into the aromatic ring system.
  Evidence for the pathway: by sequence model
